14,15-epoxy-5,8,11-eicosatrienoic acid
organism not stated, Comparative Toxicogenomics Database, MeSH C046782

Interactions in context:
- [CYP2C8 protein modified form co-treated with FDX1 protein co-treated with FDXR protein] results in increased abundance of 14,15-epoxy-5,8,11-eicosatrienoic acid (PMID 25160618)
